Relations of Homo sapiens TMEM123-DT in Comparative Toxicogenomics Database, through Pathway Commons

TMEM123-DT is affected by perfluorooctanoic acid [PMID 36326898].